sgcg (ZFIN:ZDB-GENE-030724-2)
GO-CAM causal activity model. Organism: Danio rerio.

Annotated activities:
- sgcg has no recorded molecular function [no data found: GO_REF:0000015]
Other statements:
- sgcg (located in sarcolemma) [direct assay: PMID 12659844]